Relations between molecules in a Homo sapiens pathway from HumanCyc.
The pairs below are inferred automatically from reactions and complexes. Any citations are for those, not for the pair itself.

- Each of mercury(2+), calcium(2+), 2,4,6-trinitrobenzenesulfonic acid, glutathionate(1-), dithionitrobenzoic acid affects ESD [PMID 4436331].
- ADH5 catalyses a step that precedes the step catalysed by ESD [PMID 4436331, 8460164, 12484756].
- S-formylglutathionate(1-) is consumed under control of ESD [PMID 4436331, 8460164].
- S-(hydroxymethyl)glutathione(1-) is consumed under control of ADH5 [PMID 8460164, 12484756].
- Each of formaldehyde, glutathionate(1-) is used to produce S-(hydroxymethyl)glutathione(1-).
- S-formylglutathionate(1-) is used to produce formate, glutathionate(1-) [PMID 4436331, 8460164].
- S-(hydroxymethyl)glutathione(1-) is used to produce S-formylglutathionate(1-) [PMID 18288723].
- ADH5 controls production of S-formylglutathionate(1-) [PMID 4436331, 8460164, 12484756].
- ESD controls production of formate [PMID 3770744, 4436331, 4768551, 8460164]; glutathionate(1-) [PMID 4436331, 8460164].
- formaldehyde reacts with glutathionate(1-) [PMID 4436331, 8460164].

Genes (2): ADH5, ESD
Small molecules (9): 2,4,6-trinitrobenzenesulfonic acid; S-(hydroxymethyl)glutathione(1-); S-formylglutathionate(1-); calcium(2+); dithionitrobenzoic acid; formaldehyde; formate; glutathionate(1-); mercury(2+)

Pathway: formaldehyde oxidation II (glutathione-dependent)